Reaction: NAD+ + H2O + 4-Hydroxy-3-methoxy-benzaldehyde <-> NADH + H+ + Vanillate (SABIO-RK)